Transcription factor: POU4F1 (POU class 4 homeobox 1)
Organism: Homo sapiens
Source: CollecTRI
Content: signed transcription factor to target gene interactions collected from curated and text-mined resources

Activated targets (11):
- BCL2 (BCL2 apoptosis regulator): ExTRI, GOA; PMID 10329733, 11713302, 12431761, 20530667, 9642226
- CDKN1A (cyclin dependent kinase inhibitor 1A): ExTRI, GEREDB, GOA, NTNU curated; PMID 12203124, 12433990, 17145718, 18421303
- EGR1 (early growth response 1): GEREDB, GOA; PMID 10640682, 12934100
- GAL (galanin and GMAP prepropeptide): ExTRI, GEREDB; PMID 19135033
- HSP90AA1 (heat shock protein 90 alpha family class A member 1): GEREDB, TRRUST; PMID 15818685
- INA (internexin neuronal intermediate filament protein alpha): ExTRI, GEREDB, GOA; PMID 10329733, 7852360, 8713067
- NTRK1 (neurotrophic receptor tyrosine kinase 1): ExTRI, GOA, NTNU curated; PMID 12810599, 17011544, 18086126, 19016376
- RIT2 (Ras like without CAAX 2): GOA; PMID 23805044
- SCN9A (sodium voltage-gated channel alpha subunit 9): SIGNOR; PMID 24493753
- SNAP25 (synaptosome associated protein 25): ExTRI, GEREDB; PMID 15021903, 7797590, 9037543, 9223099
- TP53 (tumor protein p53): ExTRI, GEREDB, NTNU curated; PMID 12431761, 17145718

Repressed targets (2):
- BAX (BCL2 associated X, apoptosis regulator): ExTRI, GOA, NTNU curated; PMID 12203124, 12433990, 17145718, 18421303
- PMAIP1 (phorbol-12-myristate-13-acetate-induced protein 1): ExTRI, NTNU curated; PMID 15598651

Targets with no sign in the literature, counted as activated by default (19):
- NOS2 (nitric oxide synthase 2): ExTRI; PMID 9878805
- SGPL1 (sphingosine-1-phosphate lyase 1): ExTRI; PMID 9721210
- POU4F1 (POU class 4 homeobox 1): ExTRI; PMID 12441296, 8989239
- BCL2L1 (BCL2 like 1): ExTRI; PMID 11713302, 12431761, 12432261
- WNT1 (Wnt family member 1): ExTRI; PMID 21374761
- IL2 (interleukin 2): ExTRI; PMID 8234287
- BRCA1 (BRCA1 DNA repair associated): ExTRI, GEREDB, NTNU curated; PMID 10597274, 11470235, 12841847
- HSPB1 (heat shock protein family B (small) member 1): ExTRI; PMID 18368538
- HIPK2 (homeodomain interacting protein kinase 2): ExTRI; PMID 21928122
- NTRK2 (neurotrophic receptor tyrosine kinase 2): ExTRI; PMID 20096094
- HPSE (heparanase): TRRUST; PMID 16112651
- TH (tyrosine hydroxylase): GEREDB; PMID 15725417
- POU4F3 (POU class 4 homeobox 3): GEREDB; PMID 8876243
- NGF (nerve growth factor): ExTRI; PMID 1381354, 18249135
- POU4F2 (POU class 4 homeobox 2): ExTRI, GEREDB; PMID 11172005, 8876243
- POMC (proopiomelanocortin): ExTRI; PMID 8989239
- PRND (prion like protein doppel): ExTRI; PMID 24339999
- JUP (junction plakoglobin): ExTRI; PMID 16152597
- PRPH2 (peripherin 2): ExTRI; PMID 15968082
